Imam2011_RhodobacterSphaeroides_MetabolicNetwork (BioModels MODEL1106220000): Fatty acid metabolism
Organism: Cereibacter sphaeroides
28 reactions and 11 genes.

- 2 Acetyl-CoA <=> CoA + Acetoacetyl-CoA in the cytosol. thiolase, encoded by RSP_1354 or RSP_3184 or RSP_0745 or RSP_2197.
- Acetyl-CoA + Butanoyl-CoA <=> CoA + 3-Oxohexanoyl-CoA in the cytosol. thiolase, encoded by RSP_1354 or RSP_3184 or RSP_0745 or RSP_2197 or RSP_3536.
- (S)-Hydroxyhexanoyl-CoA + NAD <=> 3-Oxohexanoyl-CoA + NADH + H in the cytosol. 3-hydroxyacyl-CoA dehydrogenase / short chain enoyl-CoA hydratase, encoded by RSP_3535 or RSP_2196.
- Hexanoyl-CoA + Acetyl-CoA <=> CoA + 3-Oxooctanoyl-CoA in the cytosol. thiolase, encoded by RSP_3536.
- (S)-Hydroxyoctanoyl-CoA + NAD <=> 3-Oxooctanoyl-CoA + NADH + H in the cytosol. 3-hydroxyacyl-CoA dehydrogenase / short chain enoyl-CoA hydratase, encoded by RSP_3535 or RSP_2196.
- Octanoyl-CoA + Acetyl-CoA <=> CoA + 3-Oxodecanoyl-CoA in the cytosol. thiolase, encoded by RSP_3536.
- (S)-Hydroxydecanoyl-CoA + NAD <=> 3-Oxodecanoyl-CoA + NADH + H in the cytosol. 3-hydroxyacyl-CoA dehydrogenase / short chain enoyl-CoA hydratase, encoded by RSP_3535 or RSP_2196.
- Decanoyl-CoA + Acetyl-CoA <=> CoA + 3-Oxododecanoyl-CoA in the cytosol. thiolase, encoded by RSP_3536.
- (S)-3-Hydroxydodecanoyl-CoA + NAD <=> 3-Oxododecanoyl-CoA + NADH + H in the cytosol. 3-hydroxyacyl-CoA dehydrogenase / short chain enoyl-CoA hydratase, encoded by RSP_3535 or RSP_2196.
- Lauroyl-CoA + Acetyl-CoA <=> CoA + 3-Oxotetradecanoyl-CoA in the cytosol. thiolase, encoded by RSP_3536.
- (S)-3-Hydroxytetradecanoyl-CoA + NAD <=> 3-Oxotetradecanoyl-CoA + NADH + H in the cytosol. 3-hydroxyacyl-CoA dehydrogenase / short chain enoyl-CoA hydratase, encoded by RSP_3535 or RSP_2196.
- Tetradecanoyl-CoA + Acetyl-CoA <=> CoA + 3-Oxopalmitoyl-CoA in the cytosol. thiolase, encoded by RSP_3536.
- (S)-3-Hydroxyhexadecanoyl-CoA + NAD <=> 3-Oxopalmitoyl-CoA + NADH + H in the cytosol. 3-hydroxyacyl-CoA dehydrogenase / short chain enoyl-CoA hydratase, encoded by RSP_3535 or RSP_2196.
- Propanoyl-CoA + Acetyl-CoA <=> CoA + 2-Methylacetoacetyl-CoA in the cytosol. thiolase, encoded by RSP_3536.
- 5-Methylhex-4-enoyl-CoA + Acetyl-CoA <=> CoA + 7-Methyl-3-oxo-6-octenoyl-CoA in the cytosol. thiolase, encoded by RSP_3536.
- (S)-3-Hydroxyhexadecanoyl-CoA <=> trans-Hexadec-2-enoyl-CoA + H2O in the cytosol. enoyl-CoA hydratase, encoded by RSP_0155 or RSP_3833 or RSP_0913 or RSP_1340 or RSP_2196.
- (S)-3-Hydroxytetradecanoyl-CoA <=> trans-Tetradec-2-enoyl-CoA + H2O in the cytosol. enoyl-CoA hydratase, encoded by RSP_0155 or RSP_3833 or RSP_0913 or RSP_1340 or RSP_2196.
- (S)-3-Hydroxydodecanoyl-CoA <=> 2-trans-Dodecenoyl-CoA + H2O in the cytosol. enoyl-CoA hydratase, encoded by RSP_0155 or RSP_3833 or RSP_0913 or RSP_1340 or RSP_2196.
- (S)-Hydroxydecanoyl-CoA <=> trans-Dec-2-enoyl-CoA + H2O in the cytosol. enoyl-CoA hydratase, encoded by RSP_0155 or RSP_3833 or RSP_0913 or RSP_1340 or RSP_2196.
- (S)-Hydroxyoctanoyl-CoA <=> trans-Oct-2-enoyl-CoA + H2O in the cytosol. enoyl-CoA hydratase, encoded by RSP_0155 or RSP_3833 or RSP_0913 or RSP_1340 or RSP_2196.
- (S)-Hydroxyhexanoyl-CoA <=> trans-Hex-2-enoyl-CoA + H2O in the cytosol. enoyl-CoA hydratase, encoded by RSP_0155 or RSP_3833 or RSP_0913 or RSP_1340 or RSP_2196.
- (S)-3-Hydroxybutanoyl-CoA => Crotonoyl-CoA + H2O in the cytosol. enoyl-CoA hydratase, encoded by RSP_0155 or RSP_3833 or RSP_0913 or RSP_1340 or RSP_2196.
- 3-Hydroxyisovaleryl-CoA <=> 3-Methylcrotonyl-CoA + H2O in the cytosol. enoyl-CoA hydratase, encoded by RSP_0155 or RSP_3833 or RSP_0913 or RSP_1340 or RSP_2196.
- 3-Methylcrotonyl-CoA + Acetyl-CoA <=> CoA + 5-Methyl-3-oxo-4-hexenoyl-CoA in the cytosol. thiolase, encoded by RSP_3536.
- (S)-3-Hydroxyisobutyryl-CoA <=> 2-Methylprop-2-enoyl-CoA + H2O in the cytosol. enoyl-CoA hydratase, encoded by RSP_0155 or RSP_3833 or RSP_0913 or RSP_1340 or RSP_2196.
- (2S,3S)-3-Hydroxy-2-methylbutanoyl-CoA <=> 2-Methylbut-2-enoyl-CoA + H2O + H in the cytosol. enoyl-CoA hydratase, encoded by RSP_0155 or RSP_3833 or RSP_0913 or RSP_1340 or RSP_2196.
- 3-Hydroxy-5-methylhex-4-enoyl-CoA <=> (2E)-5-Methylhexa-2,4-dienoyl-CoA + H2O in the cytosol. enoyl-CoA hydratase, encoded by RSP_0155 or RSP_3833 or RSP_0913 or RSP_1340 or RSP_2196.
- 3-Hydroxypropionyl-CoA <=> Propenoyl-CoA + H2O in the cytosol. enoyl-CoA hydratase, encoded by RSP_0155 or RSP_3833 or RSP_0913 or RSP_1340 or RSP_2196.

Genes: RSP_1354, RSP_3184, RSP_0745, RSP_2197, RSP_3536, RSP_0155, RSP_3833, RSP_0913, RSP_1340, RSP_2196, RSP_3535